2,7-dihydroxycadalene (cpd25821) in ModelSEED biochemistry

formula C15H18O2, charge 0, mass 230.0; SMILES Cc1cc2c(C(C)C)cc(O)c(C)c2cc1O; InChIKey OKOXDXHTJZNGOM-UHFFFAOYSA-N

MetaCyc CPD-9752

Formed in:
- (+)-delta-Cadinene => 2,7-dihydroxycadalene (rxn25430)
Consumed in:
- 2,7-dihydroxycadalene <=> lacinilene C (rxn25431)